Organism: Homo sapiens
Category: Drug Action

## Compounds and other labels in the diagram
Anisindione

Pathway: Anisindione Drug Metabolism Action Pathway (PW145214)